Organism: Homo sapiens
Category: Drug Action

## Summary
Vincristine (also named leurocristine) is a natural alkaloid isolated from the leaves of the Catharanthus roseus (commonly known as the Madagascar periwinkle). Vincristine are used as chemotherapy medication such as an antimitotic anticancer agent. The mechanism of vincristine is the inhibition of microtubule dynamics that would cause mitotic arrest and eventual cell death. As a microtubule destabilizing agent, Vincristine stimulates mitotic spindle destruction and microtubule depolymerization at high concentrations. At lower clinically relevant concentrations, vincristine can block mitotic progression. Unlike the taxanes, which bind poorly to soluble tubulin, vincristine can bind both soluble and microtubule-associated tubulin. To be able stabilizing the kinetics of microtule, vincristine rapidly and reversibly bind to soluble tubulin which can increase the affinity of tublin by the induction of conformational changes of tubulin. Vincristine binds to β-tubulin subunits at the positive end of microtubules at a region called the _Vinca_-binding domain. Binding between vincristine and solubale tubulin decreases the rate of microtubule dynamics (lengthening and shortening) and increases the duration of attenuated state of microtubules. Therefore, the proper assembly of the mitotic spindle could be prevented; and the tension at the kinetochores of the chromosomes could be reduced. Subsequently, chromosomes can not progress to the spindle equator at the spindle poles. Progression from metaphase to anaphase is blocked and cells enter a state of mitotic arrest. The cells may then undergo one of several fates. The tetraploid cell may undergo unequal cell division producing aneuploid daughter cells. Alternatively, it may exit the cell cycle without undergoing cell division, a process termed mitotic slippage or adaptation. These cells may continue progressing through the cell cycle as tetraploid cells (Adaptation I), may exit G1 phase and undergo apoptosis or senescence (Adaption II), or may escape to G1 and undergo apoptosis during interphase (Adaptation III). Another possibility is cell death during mitotic arrest. Alternatively, mitotic catastrophe may occur and cause cell death. Vinca alkaloids are also thought to increase apoptosis by increasing concentrations of p53 (cellular tumor antigen p53) and p21 (cyclin-dependent kinase inhibitor 1) and by inhibiting Bcl-2 activity. Increasing concentrations of p53 and p21 lead to changes in protein kinase activity. Phosphorylation of Bcl-2 subsequently inhibits the formation Bcl-2-BAX heterodimers. This results in decreased anti-apoptotic activity. One way in which cells have developed resistance against the vinca alkaloids is by drug efflux. Drug efflux is mediated by a number of multidrug resistant transporters as depicted in this pathway.

## Reactions and transport
1. Transport: Vincristine [Cytoplasm] => Vincristine [Extracellular Space]; transporter: Canalicular multispecific organic anion transporter 1 (ABCC2), Multidrug resistance-associated protein 1 (ABCC1), Multidrug resistance protein 1 (ABCB1)
2. Vincristine [Cytosol] + Adenosine triphosphate [Cytosol] + Water [Cytosol] => Vincristine [Extracellular Space] + Adenosine diphosphate [Cytosol] + Phosphate [Cytosol]; catalyst: Canalicular multispecific organic anion transporter 2 (ABCC3) in Cell Membrane
3. Vincristine [Cytosol] + Adenosine triphosphate [Cytosol] + Water [Cytosol] => Vincristine [Extracellular Space] + Adenosine diphosphate [Cytosol] + Phosphate [Cytosol]; catalyst: Canalicular multispecific organic anion transporter 1 (ABCC2) in Cell Membrane
4. Vincristine [Cytosol] + Adenosine triphosphate [Cytosol] + Water [Cytosol] => Vincristine [Extracellular Space] + Adenosine diphosphate [Cytosol] + Phosphate [Cytosol]; catalyst: Multidrug resistance-associated protein 7 (ABCC10) in Cell Membrane
5. Vincristine [Cytosol] + Adenosine triphosphate [Cytosol] + Water [Cytosol] => Vincristine [Extracellular Space] + Adenosine diphosphate [Cytosol] + Phosphate [Cytosol]; catalyst: RalA-binding protein 1 (RALBP1) in Cell Membrane
6. Vincristine [Cytosol] + Adenosine triphosphate [Cytosol] + Water [Cytosol] => Vincristine [Extracellular Space] + Adenosine diphosphate [Cytosol] + Phosphate [Cytosol]; catalyst: Multidrug resistance-associated protein 1 (ABCC1) in Cell Membrane
7. Vincristine [Cytosol] + Adenosine triphosphate [Cytosol] + Water [Cytosol] => Vincristine [Extracellular Space] + Adenosine diphosphate [Cytosol] + Phosphate [Cytosol]; catalyst: Multidrug resistance protein 1 (ABCB1) in Cell Membrane; EC 3.6.3.44

## Regulation
Inhibition (-): Vincristine [Cytosol]; Vincristine inhibition of Tubulin; Tubulin (TUBA1B, TUBB1) [Nucleus]
Activation (+): Vincristine [Cytosol]; Vincristine activation of Cellular tumor antigen p53; Cellular tumor antigen p53 (TP53) [Cytosol]
Activation (+): Cyclin-dependent kinase inhibitor 1 (CDKN1A) [Cytosol]; Vincristine [Cytosol]; Vincristine activation of Cyclin-dependent kinase inhibitor 1

## Linked pathways
Vincristine inhibition of Tubulin; Vincristine activation of Cellular tumor antigen p53; Vincristine activation of Cyclin-dependent kinase inhibitor 1

## Proteins
Tubulin alpha-1B chain (TUBA1B, P68363); Canalicular multispecific organic anion transporter 2 (ABCC3, O15438); Tubulin beta-1 chain (TUBB1, Q9H4B7); Cyclin-dependent kinase inhibitor 1 (CDKN1A, P38936); Multidrug resistance-associated protein 1 (ABCC1, P33527); Cellular tumor antigen p53 (TP53, P04637); RalA-binding protein 1 (RALBP1, Q15311); Multidrug resistance-associated protein 7 (ABCC10, Q5T3U5); Canalicular multispecific organic anion transporter 1 (ABCC2, Q92887); Multidrug resistance protein 1 (ABCB1, P08183)

## Metabolites
Adenosine diphosphate; Adenosine triphosphate; Phosphate; Vincristine; Water

## References
PMID 19625502, PMID 7753834, PMID 15057285, PMID 10501907, PMID 11780052, PMID 15489334, PMID 12665801

Pathway: Vincristine Action Pathway (SMP0000437, PW000242)